Channelling the Force to Reprogram the Matrix: Mechanosensitive Ion Channels in Cardiac Fibroblasts
Channelling the Force to Reprogram the Matrix: Mechanosensitive Ion Channels in Cardiac Fibroblasts. Leander Stewart, et al. Cells. 2021 May;10(5):990. PMC8145896, F5

Schematic diagram of Piezo1 structure and cardiac fibroblast signalling. (A) Predicted basic alpha subunit structure of mammalian Piezo1. Piezo1 is predicted to have a peripheral transmembrane segment comprised of nine transmembrane helical units (THU1-THU9), an anchor domain (α1-3), C-terminal extracellular domain (CED), C-terminal domain (CTD), and a beam-like structure facing the intracellular surface. (B) Known Piezo1 homotrimeric ion channel signalling in cardiac fibroblasts. Mechanical stretch and Yoda1 both activate Piezo1 in cardiac fibroblasts. Mechanical stimulation of Piezo1 activates the potassium-selective Ca2+-activated channel of large conductance (BKCa). Yoda1 activation of Piezo1 activates the p38α MAPK pathway and stimulates IL-6 gene expression and protein secretion. See main text for details.

Candidate Homo sapiens genes, from OCR of the figure and alias matching: PIEZO1, IL6, MAPK1, MAPK3, MAPK11, MAPK12, MAPK13, MAPK14, MAPK8, MAPK9, MAPK10, GPR162, ADRA1D, TGFB1, IFT122, CTD
